TCA Cycle in Pseudomonas putida KT2440
Subsystem of iJN746, a genome-scale metabolic model of Pseudomonas putida KT2440. It holds 17 reactions and 22 genes.

reaction | equation | compartment | EC | gene rule | PMID
ACKr: Acetate kinase | Acetate + ATP <-> Acetyl phosphate + ADP | cytosol | 2.7.2.15, 2.7.2.1 | - | -
PTAr: Phosphotransacetylase | Acetyl-CoA + Phosphate <-> Acetyl phosphate + Coenzyme A | cytosol | 2.3.1.8 | pta | -
FUM: Fumarase | Fumarate + H2O <-> L-Malate | cytosol | 4.2.1.2 | fumC or PP_0897 or fumC-2 | -
MDH: Malate dehydrogenase | L-Malate + Nicotinamide adenine dinucleotide <-> H+ + Nicotinamide adenine dinucleotide - reduced + Oxaloacetate | cytosol | 1.1.1.37, 1.1.1.299 | mdh | -
CS: Citrate synthase | Acetyl-CoA + H2O + Oxaloacetate -> Citrate + Coenzyme A + H+ | cytosol | 2.3.3.16, 2.3.3.1, 2.3.3.3 | gltA | -
ACONT: Aconitate hydratase | Citrate <-> Isocitrate | cytosol | 4.2.1.3 | acnA or acnB | -
ACONTb: Aconitase (half-reaction B, Isocitrate hydro-lyase) | Cis-Aconitate + H2O <-> Isocitrate | cytosol | 4.2.1.3 | acnA or acnB | -
ICDHyr: Isocitrate dehydrogenase (NADP) | Isocitrate + Nicotinamide adenine dinucleotide phosphate <-> 2-Oxoglutarate + CO2 + Nicotinamide adenine dinucleotide phosphate - reduced | cytosol | 1.1.1.42 | PP_4012 or icd | -
AKGDa: Oxoglutarate dehydrogenase (lipoamide) | 2-Oxoglutarate + H+ + Lipoamide <-> CO2 + S Succinyldihydrolipoamide | cytosol | 1.2.4.2 | sucA | -
AKGDb: Oxoglutarate dehydrogenase (dihydrolipoamide S-succinyltransferase) | Coenzyme A + S Succinyldihydrolipoamide <-> Dihydrolipoamide + Succinyl-CoA | cytosol | 2.3.1.61 | kgdB | -
PDHcr: Pyruvate dehydrogenase (dihydrolipoamide dehydrogenase) reversible | Dihydrolipoamide + Nicotinamide adenine dinucleotide <-> H+ + Lipoamide + Nicotinamide adenine dinucleotide - reduced | cytosol | 1.8.1.4 | lpd3 or lpdG | -
SUCOAS: Succinyl-CoA synthetase (ADP-forming) | ATP + Coenzyme A + Succinate <-> ADP + Phosphate + Succinyl-CoA | cytosol | 6.2.1.5 | sucC and sucD | -
ICL: Isocitrate lyase | Isocitrate -> Glyoxylate + Succinate | cytosol | 4.1.3.1 | aceA | -
MALS: Malate synthase | Acetyl-CoA + Glyoxylate + H2O -> Coenzyme A + H+ + L-Malate | cytosol | 2.3.3.9 | glcB | -
MDH2: Malate dehydrogenase (ubiquinone 8 as acceptor) | L-Malate + Ubiquinone-8 -> Oxaloacetate + Ubiquinol-8 | cytosol | - | mqo-1 or mqo-3 or mqo-2 | -
ACONTa: Aconitase (half-reaction A, Citrate hydro-lyase) | Citrate <-> Cis-Aconitate + H2O | cytosol | 4.2.1.3 | acnA or acnB | -
PC: Pyruvate carboxylase | ATP + Bicarbonate + Pyruvate -> ADP + H+ + Oxaloacetate + Phosphate | cytosol | 6.4.1.1 | accC-2 | -